carboxypeptidase D (EC 3.4.16.6): catalytic mechanism

Carboxypeptidase D is a serine protease which specifically removes basic or hydrophobic residues from the C-terminus of the substrate protein. Carboxypeptidase D is a member of the alpha beta hydrolase family and contains a Ser-His-Asp catalytic triad typical of the family. In humans, mutations arising in this enzyme result in genetic disorders such as galactosialidosis, a disease associated with incorrect protein degradation in the lysosome. Carboxypeptidase D from yeast and wheat have had their structures determined, The wheat catalytic triad is made up of residues from both subunits of the homodimer whilst yeast carboxypeptidase D is a monomer, however, both have similar active site geometries.
Reference protein: Serine carboxypeptidase 2, CBP2 (P08819) of Triticum aestivum (Wheat)
Reaction: water (CHEBI:15377) + dipeptide zwitterion (CHEBI:90799) => L-alpha-amino acid zwitterion (CHEBI:59869) + L-alpha-amino acid zwitterion (CHEBI:59869)

Catalytic residues:
- Gly62 (Gly53 in PDB 1whs chain A, CATH 3.40.50.1820), main-N: electrostatic stabiliser, hydrogen bond donor
- Ser158 (Ser146 in PDB 1whs chain A, CATH 3.40.50.1820): covalently attached, hydrogen bond acceptor, hydrogen bond donor, nucleofuge, nucleophile, proton acceptor, proton donor
- Tyr159 (Tyr147 in PDB 1whs chain A, CATH 3.40.50.1820), main-N: electrostatic stabiliser, hydrogen bond donor
- Asp361 (Asp338 in PDB 1whs chain B, CATH 3.40.50.11320): electrostatic stabiliser, hydrogen bond acceptor, increase acidity, increase basicity
- His413 (His397 in PDB 1whs chain B, CATH 3.40.50.11320): electrostatic stabiliser, hydrogen bond acceptor, hydrogen bond donor, proton acceptor, proton donor

Mechanism proposal 1 (rating 3 of 3): Carboxypeptidase D uses a catalytic triad to activate serine 146 as a nucleophile to attack the scissile peptide bond. Histidine 397 and aspartate 338 from the neighbouring subunit complete the triad. The backbone amides of glycine 53 and tyrosine 147 make up the oxyanion hole to stabilise the tetrahedral intermediate.
Step 1. His397, of the Ser146-His397-Asp338 triad, deprotonates Ser146.
Step 2. Ser146 attacks the carbonyl carbon of the substrate in a nucleophilic addition, resulting in the formation of a tetrahedral intermediate.
Step 3. The tetrahedral intermediate collapses, cleaving the C-N bond, the nitrogen of which deprotonates His397.
Step 4. His397 deprotonates water, which initiates a nucleophilic attack upon the carbonyl carbon of the acyl-enzyme substrate, forming a tetrahedral intermediate.
Step 5. The tetrahedral intermediate collapses, eliminating Ser146, which deprotonates His397.
Chemical components: bimolecular nucleophilic addition, enzyme-substrate complex formation, intermediate terminated, overall product formed, native state of enzyme regenerated, enzyme-substrate complex cleavage, unimolecular elimination by the conjugate base, intermediate collapse, overall reactant used, intermediate formation, proton transfer
References: Site-directed mutagenesis on (serine) carboxypeptidase Y. A hydrogen bond network stabilizes the transition state by interaction with the C-terminal carboxylate group of the substrate (PMID:7904479); Effects of introduced aspartic and glutamic acid residues on the Pi substrate specificity, pH dependence and stability of carboxypeptidase Y (PMID:7971953); Refined atomic model of wheat serine carboxypeptidase II at 2.2-.ANG. resolution (PMID:1390755); Structure of the Complex of L-Benzylsuccinate with Wheat Serine Carboxypeptidase II at 2.0-.ANG. Resolution (PMID:7727364)
